Defining quality of cancer is cell cycle dysregulation, which results in uncontrolled cell growth and tumor formation
Targeting CDKs in cancer therapy: advances in PROTACs and molecular glues. Hany E. Marei, et al. NPJ Precis Oncol. 2025;9(NA). PMC12206236, F1

A signaling pathway network controlling DNA replication and mitosis methodically controls the cell cycle. In cancer, these regulatory networks are sometimes impaired, which leads to aberrant cell cycle progression and helps to cause cancer

Automatic matches of the figure's words to Homo sapiens gene names (unchecked): CDK4, CDK6, CDK2, CDK1
